Essential gene deletions producing gigantic bacteria
Essential gene deletions producing gigantic bacteria. Jeannie Bailey, et al. PLoS Genet. 2019 Jun;15(6):e1008195. PMC6586353, F1

Top panel, pathway of precursor undecaprenol disaccharide pentapeptide synthesis. Bottom panel, key functions in peptidoglycan elongation and septal synthesis []. NAM-NAG, N-acetyl muramyl-N-acetyl glucosamine; PBP2 (PbpA) and PBP3 (FtsI), transpeptidases; RodA and FtsW, transglycosylases; PBP1a (PonA) and PBP1b (MrcB), transglycosylase-transpeptidases; FtsN, division regulator; MreB and FtsZ, cytoskeletal proteins.
